Curated chemical-gene interactions, Comparative Toxicogenomics Database
Organism: Oncorhynchus mykiss

Effects on cell and tissue processes:
- the compound results in increased cell death, in Liver, Cell Line (PMID 28802573)

Compound: Dioctyl Sulfosuccinic Acid (MeSH D004143)
